# DDX60
Organism: Homo sapiens
Identifier: Q8IY21
Protein name: Probable ATP-dependent RNA helicase DDX60

Regulation collected from pathway and interaction resources:
AR (Androgen receptor) regulates transcription of DDX60 [HTRIdb; PMID 20610535]

Intercellular roles and location: intracellular